Type: protein
Organism: Homo sapiens

Targets:
1. [this protein] up-regulates Cilium_assembly (phenotype) (indirect). PMID 18694559
2. [this protein] up-regulates the activity of RAB8A by binding. PMID 18694559

Regulator: CEP290
Identifier: O15078
Protein name: Centrosomal protein of 290 kDa